Reaction: reduced [NADPH--hemoprotein reductase] (MNXM1090405) + squalene (MNXM1363956) + O2 (MNXM735438) = oxidized [NADPH--hemoprotein reductase] (MNXM1090406) + (S)-2,3-epoxysqualene (MNXM727928) + H2O (WATER)
Not balanced or not checked.
Compounds:
- reduced [NADPH--hemoprotein reductase] (MNXM1090405; rheaG:11964)
- squalene (MNXM1363956; chebi:15440), C30H50, charge 0, SMILES CC(C)=CCC/C(C)=C/CC/C(C)=C/CC/C=C(\C)CC/C=C(\C)CCC=C(C)C
- O2 (MNXM735438; chebi:15379), O2, charge 0, SMILES O=O
- oxidized [NADPH--hemoprotein reductase] (MNXM1090406; rheaG:11965)
- (S)-2,3-epoxysqualene (MNXM727928; chebi:15441), C30H50O, charge 0, SMILES CC(C)=CCC/C(C)=C/CC/C(C)=C/CC/C=C(\C)CC/C=C(\C)CC[C@@H]1OC1(C)C
- H2O (WATER; mnx:WATER), H2O, charge 0, SMILES [H]O[H]

The same reaction in each source database:
- Rhea: squalene + reduced [NADPH--hemoprotein reductase] + O2 = (S)-2,3-epoxysqualene + oxidized [NADPH--hemoprotein reductase] + H2O + H(+)

Names: squalene monooxygenase
EC numbers: 1.14.14.17 (squalene monooxygenase)
Source identifiers: Rhea 25282
MetaNetX MNXR166397
